Circadian Regulation of Retinal Pigment Epithelium Function
Circadian Regulation of Retinal Pigment Epithelium Function. Kenkichi Baba, et al. Int J Mol Sci. 2022 Mar;23(5):2699. PMC8910459, F2

Dopamine clock-resetting pathway in the RPE. Schematic illustration of the proposed mechanism by which D2R signaling phase shifts the circadian clock in the RPE. Activating these receptors by dopamine (DA) leads to MEK activation, then Erk1/2 (ERK), and finally the phosphorylation of p90RSK, which in turn phosphorylates CREB at Ser133, thereby activating the Per1/2 promoters. Alternatively, ERK can also induce Per1/2 transcription via the phosphorylation of CBP, causing it to bind to and activate the BMAL1:CLOCK [].

Possible Mus musculus genes, matched automatically to the figure's text: da, ac, Bmal1, Clock, ras
